Schema of our hypothesis
Thrombospondin-1/CD36 pathway contributes to bone marrow-derived angiogenic cell dysfunction in type 1 diabetes via Sonic hedgehog pathway suppression. Jie-Mei Wang, et al. Am J Physiol Endocrinol Metab. 2013 Dec 15;305(12):E1464-E1472. PMC3882377, F6

Schema of our hypothesis. TSP-1 contributes to the SHH signaling defect, resulting in BMAC dysfunction in diabetes. This effect is at least partly via its receptor CD36.

Automatic matches of the figure's words to Homo sapiens gene names (unchecked): CD36, SHH, SMO
